EC 3.5.2.6: beta-lactamase (BRENDA) (part 34 of 44)
Reaction: A beta-lactam + H2O = a substituted beta-amino acid

Specific activity (continued):
- 5250 µmol/min/mg; Staphylococcus aureus [Richmond 1975b]
- 5417 µmol/min/mg (strain 749/C, exoenzyme); Bacillus licheniformis [Thatcher 1975a]
- 5617 µmol/min/mg; Bacillus cereus [Thatcher 1975b]
- 5667 µmol/min/mg; Enterobacter sp. [Ross 1975]
- 5667 µmol/min/mg (membrane enzyme); Bacillus licheniformis [Yamamoto 1976]
- 5917 µmol/min/mg (exoenzyme); Bacillus licheniformis [Yamamoto 1976]
- 617 µmol/min/mg; Escherichia coli [Ogawara 1972]
- 75.5 µmol/min/mg; Pseudomonas aeruginosa [Girlich 2004]
- 75.8 µmol/min/mg; Moraxella catarrhalis [Eliasson 1992]
- 80 µmol/min/mg (substrate penicillin G, beta-lactamase D); Staphylococcus aureus [Zygmunt 1992]
- 900 µmol/min/mg (strain 6346/C, exoenzyme); Bacillus licheniformis [Thatcher 1975a]
- 980 µmol/min/mg; Streptomyces sp. [Ogawara 1978]

Function:
- Escherichia coli remains as one of the most important bacteria causing infections in pediatrics and producing extended-spectrum beta-lactamases (ESBLs) making them resistant to beta-lactam antibiotics. Multidrug resistant extended-spectrum beta-lactamase-producing Escherichia coli strains among uropathogens of pediatrics in north of Iran are isolated and tested by PCR for the presence or absence of CTX, TEM, SHV, GES, and VEB beta-lactamase genes. Genotyping reveals that the TEM gene is the most prevalent (49%) followed by SHV (44%), CTX (28%), VEB (8%), and GES (0%) genes. The ESBL-producing Escherichia coli isolates are susceptible to carbapenems (66%) and amikacin (58%) and show high resistance to cefixime (99%), colistin (82%), and ciprofloxacin (76%). Carbapenems are the most effective antibiotics against ESBl-producing Escherichia coli in urinary tract infection in north of Iran; Escherichia coli [Rezai 2015]
- Glu152 and Ser191 are the key residues required for the metallo-beta-lactamase activity of strain NDM-7. Three-dimensional structure homology modelling of wild-type BlaNDM-7 and mutant enzymes; Klebsiella pneumoniae [Kumar 2019]
- Mox-1 is a unique plasmid-mediated class C beta-lactamase. Structure comparison with other beta-lactamases shows that two region in Mox 1, amino acid residues 214 to 216 positioned in the omega loop and the other in the N-terminus of the B3 beta-strand corresponding to amino acid residues 303 to 306, having significant structural flexibility of these regions, may impact the recognition and binding of substrates in Mox-1 leading to the unique substrate profile of the enzyme, overview. A substrate-induced conformational change underlies the basis of the hydrolytic profile of Mox-1 beta-lactamase, active site structure of enzyme Mox-1, overview; Klebsiella pneumoniae [Oguri 2014]
- close to 80% of blaTEM-1 and blaSHV-12 are linked to IS26 while 90% or more of blaCTX-Ms and blaCMYs are linked to ISEcp1. ISAba125 is located upstream of blaNDM-1 and some blaCMY-2 genes. In addition, seven transconjugants are available for further analysis, and armA, qnrS1, acc(6')-Ib-cr, blaCTX-M-15, blaTEM-1, and blaNDM-1 are cotransferred. The dissemination of 16S rRNA methylase genes and the prevalence of selected elements implicated in evolution of antibiotics resistance determinants in collection of clinical Klebsiella pneumoniae in China, overview; Klebsiella pneumoniae [Wei 2015]
- consumption of antibiotic through feed or during therapy is considered as potential reason for generation of antimicrobial resistant bacteria in birds; Escherichia coli, Klebsiella pneumoniae, Salmonella sp. [Banerjee 2019]
- different genotypes of the New Delhi metallo beta-lactamase are identified: the substitutions do not affect the overall folds of the enzyme variants, within limits of detection. Differences in thermal stabilities are observed. kcat/KM values are similar for carbapenem and penicillin substrates for NDM variants, but differences in kinetics are observed for cephalosporin substrates. Apparent substrate inhibition is observed with nitrocefin for variants containing the M154L substitution. In all cases, cefoxitin and ceftazidime are poorly hydrolysed. Clinically observed substitutions can make substantial differences in thermodynamic stability, suggesting that this may be a factor in metallo beta-lactamase evolution. Comparative analysis of the beta-lactam susceptibility of the NDM variants in Escherichia coli, overview; Klebsiella pneumoniae, Acinetobacter baumannii, Escherichia coli [Makena 2015]
- different genotypes of the New Delhi metallo beta-lactamase are identified: the substitutions do not affect the overall folds of the enzyme variants, within limits of detection. Differences in thermal stabilities are observed. kcat/KM values are similar for carbapenem and penicillin substrates for NDM variants, but differences in kinetics are observed for cephalosporin substrates. Apparent substrate inhibition is observed with nitrocefin for variants containing the M154L substitution. In all cases, cefoxitin and ceftazidime are poorly hydrolysed. Clinically observed substitutions can make substantial differences in thermodynamic stability, suggesting that this may be a factor in metallo beta-lactamase evolution.Comparative analysis of the beta-lactam susceptibility of the NDM variants in Escherichia coli, overview; Escherichia coli [Makena 2015]
- enzyme structure-function relationship in silico analysis, overview. Residues E193 and Y194 of the omega-like loop might have importance in strengthening hydrogen bond network around the active site, though involvement of tyrosine is rare for beta-lactamase activity. Y194 is the key for beta-lactamase activity of MSMEG_4455; Mycolicibacterium smegmatis [Bansal 2017]
- in GES-2 an extensive hydrogen-bonding network between the acyl-enzyme complex and the active site water attenuates activation of this water molecule, which results in poor deacylation by this enzyme; Pseudomonas aeruginosa [Stewart 2015]
- mechanism of antibiotics resistance, overview; Citrobacter freundii, Citrobacter braakii, Enterobacter cloacae [Porres-Osante 2015]
- secondary structures and conserved motifs of PER-2 and other class A beta-lactamases, presence of a hydrogen-bond network connecting Ser70-Gln69-water-Thr237-Arg220 that might be important for the proper activity and inhibition of the enzyme, strcture comparisson, simulation and modeling, overview; Salmonella enterica [Ruggiero 2014]
- structural basis of the hydrolytic activity of EstSRT1 toward bulky oxyimino antibiotics. Structural comparison between EstSRT1 and the EstU1/cephalothin complex; uncultured bacterium [Cha 2016]
- structural basis of the hydrolytic activity of EstSRT1 toward bulky oxyimino antibiotics. The three catalytic residues are Ser71, Lys74, and Tyr160. Structural comparison between EstSRT1 and the EstU1/cephalothin complex; uncultured bacterium [Cha 2016]
- structure-based classification of beta-lactamases, functional determinants between the Class A, C, D beta-lactamases and of sites in the active sites of class A serine beta-lactamases likely to be affecting phenotype; Escherichia coli [Lee 2016]
- structure-based classification of beta-lactamases, identification functional determinants between the Class A, C, D beta-lactamases and of sites in the active sites of class A serine beta-lactamases likely to be affecting phenotype. Isozyme TEM-1 is a class A type 1 enzyme; Escherichia coli [Lee 2016]
- structure-function analysis, molecular dynamics simulation and modeling, overview; Serratia marcescens [Gangadharappa 2019]
- substrate binding to active site residues of SHV-14 wild-type and mutant enzyme proteins, structures, overview; Klebsiella pneumoniae [Kumar 2018]
- the catalytic mechanism of BlaC relies on three highly conserved active site residues, Lys73 and Glu166, which are involved in the activation of the acylating nucleophile Ser70 and the activation of the active site water molecule for deacylation, respectively. Lys73 is essential for the acylation step; Mycobacterium tuberculosis [Chow 2013]
- the evolutionarily conserved PWP triad located at the N-terminus of the H10 helix directly interacts with the allosteric site in TEM-1 beta-lactamase and regulates its activity. The PWP triad is an evolutionarily conserved motif unique to class A beta-lactamases aligning its allosteric site. The H10 helix C-terminus forms part of the active site, specifically K243 participating in catalysis and substrate binding, while P226-W229-P252 (PWP triad) residues at the N-terminus participate in aromatic ring stacking that stabilize the helix. Together with the T-shaped aromatic interaction between W229 and W290, this extensive interaction network modulates the flexibility of H10 and its interactions with other secondary structural elements in the hydrophobic inhibitor binding pocket, suggesting the contribution of these residues to allostery. Structure comparisons, overview; Escherichia coli [Avci 2016]
- the marine enzyme is highly salt tolerant and cold active; Aliivibrio salmonicida [Kristiansen 2015]
- evolution (BlaC is a class A beta-lactamase); Mycobacterium tuberculosis [Chow 2013, Hazra 2014]
- evolution (EstSRT1 is a family VIII carboxylesterase. The enzyme contains a large alpha/beta domain and a small alpha-helical domain and harbors three catalytic residues, Ser71, Lys74, and Tyr160, in the cavity at the domain interface, similarly to other family VIII carboxylesterases. Comparison of the structures of EstSRT1 and EstU1, a family VIII carboxylesterase with no hydrolytic activity toward bulky oxyimino cephalosporins, reveals that EstSRT1 has a smaller active site, despite its extended substrate range. The B-factors of the active site segments that can potentially contact with the oxyimino groups and the R2 side chains of oxyimino cephalosporins are higher in EstSRT1 than in EstU1, thus suggesting the role of the active site's structural flexibility in the extension of EstSRT1's substrate spectrum); uncultured bacterium [Cha 2016]
- evolution (PER-2 belongs to a small group of extended-spectrum beta-lactamases. Enzyme PER-2 is defined by the presence of a singular trans bond between residues 166 to 167, which generates an inverted omega loop, an expanded fold of this domain that results in a wide active site cavity that allows for efficient hydrolysis of antibiotics like the oxyimino-cephalosporins, and a series of exclusive interactions between residues not frequently involved in the stabilization of the active site in other class A beta-lactamases. PER beta-lactamases might be included within a cluster of evolutionarily related enzymes harboring the conserved residues Asp136 and Asn179); Salmonella enterica [Ruggiero 2014]
- evolution (The PWP triad is sequentially and structurally conserved in class a beta-lactamase family, the evolutionarily conserved allosteric site modulates beta-lactamase activity); Escherichia coli [Avci 2016]
- evolution (comparison of the structures of subclass B1 metallo-beta-lactamases IMP-1 and IMP-2, which have an 85% amino acid identity, suggests that the amino acid substitution at position 68 on a beta-strand (beta3) (Pro in IMP-1 versus Ser in IMP-2) may be a staple factor affecting the flexibility of loop 1 (comprising residues at positions 60-66, EVNGWGV). In the IMP-1 structure, loop 1 adopts an open, disordered conformation. Comparison of the active site structure between IMP-1 and IMP-2, loop 1 of IMP-2 forms a closed conformation in which the side chain of Trp64, involved in substrate binding, is oriented so as to cover the active site, even though there is an acetate ion in the active site of both IMP-1 and IMP-2. Loop 1 of IMP-2 has a more flexible structure in comparison to IMP-1 due to having a Ser residue instead of the Pro residue at position 68, indicating that this difference in sequence may be a trigger to induce a more flexible conformation in loop 1); Acinetobacter baumannii [Yamaguchi 2015]
- evolution (extended-spectrum beta-lactamases (ESBL)-producing Enterobacteriaceae from spring waters can be a thread to human health. ESBL-producing Enterobacteriaceae were found in four out of 50 sampled spring waters (4/50, 8.0%) and a total of 16 non-duplicate ESBL-producing Enterobacteriaceae are obtained, including 13 Escherichia coli and three Klebsiella pneumoniae strains. All 16 nonduplicate ESBL-producing Enterobacteriaceae isolates harbour genes encoding CTX-M ESBLs, among which six expressed CTX-M-15, five produced CTX-M-14, three produced CTX-M-55 and two expressed CTX-M-27. Four multilocus sequence types (ST) are found and ST131 is the dominant type (8/16, 50.0%). The contamination of ESBL-producing Enterobacteriaceae are present in spring waters of Mountain Tai); Escherichia coli, Klebsiella pneumoniae [Li 2015]
- evolution (functionally classifying and characterising serine beta-lactamases: proposal of a grouping of serine beta-lactamases that more consistently captures and rationalizes the existing three classification schemes: classes (A, C and D, which vary in their implementation of the mechanism of action), types (that largely reflect evolutionary distance measured by sequence similarity), and variant groups (which largely correspond with the Bush-Jacoby clinical groups). Analysis of Class A enzymes, overview); Escherichia coli [Lee 2016]
- evolution (genotyping and phenotyping of Escherichia coli strains with beta-lactamase activity in faeces from ducks, phylogenetic analysis. 5 (38.46%) Salmonella isolates are found to harbour gene blaCTX-M. Six Samonella isolates (46.15%) are detected as AmpC producers possessing gene blaAmpC. Significantly higher occurrence of beta-lactamase and biofilm producing Enterobacteriaceae isolates is detected in backyard ducks than organized farms); Salmonella sp. [Banerjee 2019]
- evolution (genotyping and phenotyping of Escherichia coli strains with beta-lactamase activity in faeces from ducks, phylogenetic analysis. Among the 87 phenotypically beta-lactamase producing Escherichia coli, 19 (17.43%), 6 (5.05%) and 15 (13.76%) isolates possess genes blaTEM, blaSHV, and blaCTX-M genes, respectively. Beta-lactamase producing Escherichia coli isolates belong to 14 different serogroups such as O1, O2, O3, O5, O7, O8, O35, O83, O84, O88, O119, O128, O145 and O157. 87 Escherichia coli isolates (79.82%) are detected as AmpC producers possessing gene blaAmpC. Significantly higher occurrence of beta-lactamase and biofilm producing Enterobacteriaceae isolates is detected in backyard ducks than organized farms); Escherichia coli [Banerjee 2019]
- evolution (genotyping and phenotyping of Escherichia coli strains with beta-lactamase activity in faeces from ducks, phylogenetic analysis. In Klebsiella pneumoniae 10, 3, and 4 isolates possess blaTEM, blaSHV, and blaCTX-M genes, respectively. The sequences of selected PCR products are found 98% cognate with blaCTX-M-9, blaSHV-12 and blaTEM-1. 13 Klebsiella pneumoniae isolates (43.33%) are detected as AmpC producers possessing gene blaAmpC. Significantly higher occurrence of beta-lactamase and biofilm producing Enterobacteriaceae isolates is detected in backyard ducks than organized farms); Klebsiella pneumoniae [Banerjee 2019]
- evolution (metallo-beta-lactamases (MBLs) belong to the protein family of beta-lactamases, a group of enzymes that deactivate beta-lactam antibiotics by cleaving the amide bond in the beta-lactam ring, the enzyme belongs to the molecular class B, subclass B1. The Ambler class B beta-lactamase shares 39% and 29% amino acid identity with IMP-1 and VIM-2, from a Pseudomonas aeruginosa hospital isolate, respectively. Active-site residues that are coordinating zinc ions are conserved among all three subclasses); Aliivibrio salmonicida [Kristiansen 2015]
- evolution (phenotype and genotype of the AmpC-positive strains. Beta-lactamases and other resistance mechanisms are characterized in Enterobacteriaceae isolates recovered from healthy human faecal samples, focusing on the ampC beta-lactamase genes. 50 human faecal samples are obtained, and 70 Enterobacteriaceae bacteria are isolated: 44 Escherichia coli, 4 Citrobacter braakii, 9 Citrobacter freundii, 8 Enterobacter cloacae, 1 Proteus mirabilis, 1 Proteus vulgaris, 1 Klebsiella oxytoca, 1 Serratia sp. and 1 Cronobacter sp. A high percentage of resistance to ampicillin is detected (57 %), observing the AmpC phenotype in 22 isolates (31 %) and the extended spectrum beta-lactamase (ESBL) phenotype in 3 isolates. AmpC molecular characterization shows high diversity into blaCMY and blaACT genes from Citrobacter and Enterobacter species, respectively, with low clonality among them. Clonal relationships among Citrobacter spp. and among Enterobacter spp. isolates, molecular typing and phylogenetic analysis, overview); Citrobacter freundii, Citrobacter braakii, Enterobacter cloacae [Porres-Osante 2015]
- evolution (the POM-1 metallo-beta-lactamase is a subclass B3 resident enzyme); Pseudomonas otitidis [Borgianni 2015]
- evolution (the enzyme is a metallo-beta-lactamase of subgroup B1a); Bacteroides fragilis [Zhang 2014]
- evolution (the enzyme is a metallo-beta-lactamase of subgroup B1b); Aeromonas veronii [Zhang 2014]
- evolution (the enzyme is a metallo-beta-lactamase of subgroup B2); Aeromonas veronii [Zhang 2014]
- evolution (the enzyme is a metallo-beta-lactamase of subgroup B3); Stenotrophomonas maltophilia [Zhang 2014]
- evolution (the purified soluble form of recombinant MSMEG_4455 shows a beta-lactam hydrolysis pattern similar to group 2a penicillinase. The BlaA enzyme of H37Ra is identical to BlaC of H37Rv); Mycolicibacterium smegmatis [Bansal 2017]
- malfunction (deletion of gene blaMab dramatically reduces the MIC values of penicillins and first-, second- and third generation cephalosporins (except ceftazidime)); Mycobacteroides abscessus [Dubee 2015]
- malfunction (inactivation of the cell surface-expressed serine hydrolase and class A beta-lactamase BlaC in Mycobacterium tuberculosis (Mtb) causes increased susceptibility to beta-lactam antibiotics); Mycobacterium tuberculosis [White 2019]
- malfunction (mutation at the glutamate residues in the omega-loop of SHV-14, i.e. E126, E164, and E167, can considerably modulate the beta-lactam sensitivity and reduce hydrolysis. The mutations in SHV-14 render beta-lactamase inhibitors more efficient. The mutations alter the active site configuration of SHV-14); Klebsiella pneumoniae [Kumar 2018]
- malfunction (while point mutations in the PWP triad preserve the overall secondary structures around the allosteric site, they result in a more open and dynamic global structure with decreased chemical stability and increased aggregation propensity. These mutant enzymes with a less compact hydrophobic core around the allosteric site display significant activity loss); Escherichia coli [Avci 2016]
- physiological function (84 multidrug-resistant Klebsiella pneumoniae (MDR-KP) clinical isolates studied, 19 isolates exhibit high level resistance to amikacin mediated by the production of the 16S rRNA methylase. CTX-M genes were found in all of the isolates. Among these armA- or rmtB/CTX-M-producing Klebsiella pneumoniae isolates, 31.6% carry the carbapenemase genes (blaKPC-2 [26.3%], blaIMP-4 [10.5%], and blaNDM-1 [5.3%]), which made them resistant to imipenem); Klebsiella pneumoniae [Wei 2015]
- physiological function (GES beta-lactamases are important contributors to carbapenem resistance in clinical bacterial pathogens); Pseudomonas aeruginosa [Stewart 2015]
- physiological function (MacQ is a bifunctional enzyme that confers both quorum quenching and antibiotic resistance on strain MRS7. The enzyme is capable of degrading not only various N-acylhomoserine lactones (AHLs) derivatives but also multiple beta-lactam antibiotics by deacylation activities. Recombinant MacQ confers multiple beta-lactam antibiotic resistance on an Escherichia coli host strain by hydrolyzing beta-lactam antibiotics. The N-acylhomoserine lactone acylase (AHL acylase) activity is responsible for disrupting cell-cell communication (quorum sensing) in bacteria); Acidovorax sp. MR-S7 [Kusada 2017]
- physiological function (New Delhi MBL (NDM)-1 is a clinically significant metallo beta-lactamase); Klebsiella pneumoniae [Makena 2015]
- physiological function (chromosomal AmpC beta-lactamases are cephalosporinases, often inducible in the presence of certain beta-lactams such as cefoxitin or imipenem, but that confer a broad beta-lactam resistance profile when they are derepressed or hyperproduced or plasmid mediated. These AmpC enzymes, including plasmidmediated and derepressed or hyperproduced chromosomal AmpCs, suppose a huge repercussion in clinical treatments because they are active against all beta-lactams (including cephamycins), except fourth-generation cephalosporins and carbapenems); Citrobacter freundii, Citrobacter braakii, Enterobacter cloacae [Porres-Osante 2015]
- physiological function (extensive production of SHV-14 beta-lactamase makes Klebsiella pneumoniae resistant to beta-lactams. The presence of an omega-loop has been reported to influence the beta-lactamase activity, which is also present in SHV-14); Klebsiella pneumoniae [Kumar 2018]
- physiological function (metallo-beta-lactamase (MBL) is a class of enzyme that catalyzes the hydrolysis of a broad range of beta-lactam antibiotics leading to the development of drug resistance in bacteria); Serratia marcescens [Gangadharappa 2019]
- physiological function (plays a significant role in limiting susceptibility to penicillins and cephalosporins. The contribution of BlaB, a class C enzyme, is less profound and is limited primarily to cephalosporin susceptibility); Yersinia enterocolitica [Bent 2010]
- physiological function (role of beta-lactamase BlaMab in beta-lactam resistance, overview); Mycobacteroides abscessus [Dubee 2015]
- physiological function (subclass B3 metallo-beta-lactamase SMB-1 that confers carbapenem resistance); Serratia marcescens [Wachino 2012]
- physiological function (the constitutively expressed, chromosomally-encoded beta-lactamase (BlaC) is the enzyme responsible for the intrinsic resistance to beta-lactam antibiotics in Mycobacterium tuberculosis); Mycobacterium tuberculosis [Chow 2013]
- physiological function (the enzyme is involved in antibiotic resistance, catalyzing the hydrolysis of antibiotics such as benzylpenicillin and imipenem); Acinetobacter baumannii [Yamaguchi 2015]

Expression:
- the marine enzyme is highly salt tolerant and cold active; Aliivibrio salmonicida [Kristiansen 2015]

Localisation:
- cell surface (the class A beta-lactamase BlaC is a cell surface expressed serine hydrolase); Mycobacterium tuberculosis [White 2019]
- extracellular; Streptomyces sp., Streptomyces albus, Staphylococcus aureus, Bacillus licheniformis, Bacillus cereus, Bacillus subtilis, Psychrobacter immobilis [Johnson 1975, Richmond 1975b, Thatcher 1975a, Thatcher 1975b, Pollock 1960, Guo 1999, Feller 1997, Thornewell 1992, Zygmunt 1992, Ellerby 1990]
- extracellular (beta-lactamase II); Bacillus cereus [Sutton 1987]
- extracellular (enzyme excreted during growth, synthesis intracellular); Clostridium butyricum [Magot 1981]
- extracellular (the first 24 residues of MacQ are predicted to be a signal sequence); Acidovorax sp. MR-S7 [Kusada 2017]
- intracellular; Enterobacter cloacae [Ross 1973]
- periplasm; Escherichia coli, Pseudomonas aeruginosa, Klebsiella pneumoniae, Acinetobacter baumannii, Aliivibrio salmonicida [Richmond 1975a, Furth 1975, Makena 2015, Kristiansen 2015]
- plasma membrane; Bacillus licheniformis, Bacillus cereus [Yamamoto 1976, Thatcher 1975a, Pollock 1960, Bhopale 1993]

References:
[Sutton 1987] Sutton, B.J.; Artymiuk, P.J.; Cordero-Barboa, A.E.; Little, C.; Phillips, D.C.; Waley, S.G. An X-ray-crystallographic study of beta-lactamase II from Bacillus cereus at 0.35 nm resolution (1987), Biochem. J., 248, 181-188.
[Magot 1981] Magot, M. Some properties of the Clostridium butyricum group beta-lactamase (1981), J. Gen. Microbiol., 127, 113-119.
[Ogawara 1978] Ogawara, H.; Minagawa, T.; Nishizaki, H. Property of the beta-lactamase from Streptomyces E750-3 (1978), J. Antibiot., 9, 923-925.
[Yamamoto 1976] Yamamoto, S.; Lampen, J.O. Purification of plasma membrane penicillinase from Bacillus licheniformis 749/C and comparison with exoenzyme (1976), J. Biol. Chem., 251, 4095-4101.
[Johnson 1975] Johnson, K.; Duez, C.; Frere, J.M.; Ghuysen, J.M. beta-Lactamases (Actinomycetes species) (1975), Methods Enzymol., 43, 687-698.
[Ross 1975] Ross, G.W. beta-Lactamase (Enterobacter species) (1975), Methods Enzymol., 43, 678-687.
[Richmond 1975a] Richmond, M.H. beta-Lactamase (Escherichia coli) R+TEM (1975), Methods Enzymol., 43, 672-677.
[Richmond 1975b] Richmond, M.H. beta-Lactamase (Staphylococcus aureus) (1975), Methods Enzymol., 43, 664-672.
[Thatcher 1975a] Thatcher, D.R. beta-Lactamase (Bacillus licheniformis) (1975), Methods Enzymol., 43, 652-664.
[Thatcher 1975b] Thatcher, D.R. beta-Lactamase (Bacillus cereus) (1975), Methods Enzymol., 43, 640-652.
[Furth 1975] Furth, A.J. Purification and properties of a constitutive beta-lactamase from Pseudomonas aeruginosa strain Dalgleish (1975), Biochim. Biophys. Acta, 377, 431-443.
[Ross 1973] Ross, G.W.; Boulton, M.G. Purification of beta-lactamases on QAE-sephadex (1973), Biochim. Biophys. Acta, 309, 430-439.
[Ogawara 1972] Ogawara, H.; Maeda, K.; Umezawa, H. A beta-lactamase of Escherichia coli (1972), Biochim. Biophys. Acta, 289, 203-211.
[Pollock 1960] Pollock, M.R. Penicillinase (1960), The Enzymes, 2nd Ed (Boyer, P. D. , Lardy, H. , Myrbäck, K. , eds. ), 4, 269-278.
[Guo 1999] Guo, F.; Huynh, J.; Dmitrienko, G.I.; Viswanatha, T.; Clarke, A.J. The role of the non-conserved residue at position 104 of class A beta-lactamases in susceptibility to mechanism-based inhibitors (1999), Biochim. Biophys. Acta, 1431, 132-147.
[Feller 1997] Feller, G.; Zekhnini, Z.; Lamotte-Brasseur, J.; Gerday, C. Enzymes from cold-adapted microorganisms: the class C beta-lactamase from antarctic psychrophile Psychrobacter immobilis A5 (1997), Eur. J. Biochem., 244, 186-191.
[Bhopale 1993] Bhopale, G.M.; Naik, S.R. Penicillinase as a potenitial enzyme marker for enzyme linked immunosorbent assay and its application in immunodiagnostics (1993), Hindustan Antibiot. Bull., 35, 157-172.
[Thornewell 1992] Thornewell, J.; Waley, G. Site-directed mutagenesis and substrate-induced inactivation of beta-lactamase I (1992), Biochem. J., 288, 1045-1051.
[Eliasson 1992] Eliasson, I.; Kamme, C.; Vang, M.; Waley, S.G. Characterization of cell-bound papain-soluble beta-lactamases in BRO-1 and BRO-2 producing strains of Moraxella (Branhamella) catarrhalis and Moraxella nonliquefaciens (1992), Eur. J. Clin. Microbiol. Infect. Dis., 11, 313-321.
[Zygmunt 1992] Zygmunt, D.J.; Stratton, C.W.; Kernodle, D.S. Characterization of four beta-lactamases produced by Straphylococcus aureus (1992), Antimicrob. Agents Chemother., 36, 440-445.
[Ellerby 1990] Ellerby, L.M.; Escobar, W.A.; Fink, A.L.; Mitchinson, C.; Wells, J.A. The role of lysine-234 in beta-lactamase catalysis probed by site directed mutagenesis (1990), Biochemistry, 29, 5797-5806.
[Girlich 2004] Girlich, D.; Naas, T.; Nordmann, P. Biochemical characterization of the naturally occurring oxacillinase OXA-50 of Pseudomonas aeruginosa (2004), Antimicrob. Agents Chemother., 48, 2043-2048.
[Bent 2010] Bent, Z.W.; Young, G.M. Contribution of BlaA and BlaB beta-lactamases to antibiotic susceptibility of Yersinia enterocolitica biovar 1B (2010), Antimicrob. Agents Chemother., 54, 4000-4002.
[Wachino 2012] Wachino, J.; Yamaguchi, Y.; Mori, S.; Yamagata, Y.; Arakawa, Y.; Shibayama, K. Crystallization and preliminary X-ray analysis of the subclass B3 metallo-beta-lactamase SMB-1 that confers carbapenem resistance (2012), Acta Crystallogr. Sect. F, 68, 343-346.
[Oguri 2014] Oguri, T.; Furuyama, T.; Okuno, T.; Ishii, Y.; Tateda, K.; Bonomo, R.A.; Shimizu-Ibuka, A. Crystal structure of Mox-1, a unique plasmid-mediated class C beta-lactamase with hydrolytic activity towards moxalactam (2014), Antimicrob. Agents Chemother., 58, 3914-3920.
[Ruggiero 2014] Ruggiero, M.; Kerff, F.; Herman, R.; Sapunaric, F.; Galleni, M.; Gutkind, G.; Charlier, P.; Sauvage, E.; Power, P. Crystal structure of the extended-spectrum beta-lactamase PER-2 and insights into the role of specific residues in the interaction with beta-lactams and beta-lactamase inhibitors (2014), Antimicrob. Agents Chemother., 58, 5994-6002.
[Borgianni 2015] Borgianni, L.; De Luca, F.; Thaller, M.C.; Chong, Y.; Rossolini, G.M.; Docquier, J.D. Biochemical characterization of the POM-1 metallo-beta-lactamase from Pseudomonas otitidis (2015), Antimicrob. Agents Chemother., 59, 1755-1758.
[Chow 2013] Chow, C.; Xu, H.; Blanchard, J.S. Kinetic characterization of hydrolysis of nitrocefin, cefoxitin, and meropenem by beta-lactamase from Mycobacterium tuberculosis (2013), Biochemistry, 52, 4097-4104.
[Hazra 2014] Hazra, S.; Xu, H.; Blanchard, J.S. Tebipenem, a new carbapenem antibiotic, is a slow substrate that inhibits the beta-lactamase from Mycobacterium tuberculosis (2014), Biochemistry, 53, 3671-3678.
[Stewart 2015] Stewart, N.K.; Smith, C.A.; Frase, H.; Black, D.J.; Vakulenko, S.B. Kinetic and structural requirements for carbapenemase activity in GES-type beta-lactamases (2015), Biochemistry, 54, 588-597.
[Yamaguchi 2015] Yamaguchi, Y.; Matsueda, S.; Matsunaga, K.; Takashio, N.; Toma-Fukai, S.; Yamagata, Y.; Shibata, N.; Wachino, J.; Shibayama, K.; Arakawa, Y.; Kurosaki, H. Crystal structure of IMP-2 metallo-beta-lactamase from Acinetobacter spp.: comparison of active-site loop structures between IMP-1 and IMP-2 (2015), Biol. Pharm. Bull., 38, 96-101.
[Zhang 2014] Zhang, Y.L.; Yang, K.W.; Zhou, Y.J.; LaCuran, A.E.; Oelschlaeger, P.; Crowder, M.W. Diaryl-substituted azolylthioacetamides: Inhibitor discovery of New Delhi metallo-beta-lactamase-1 (NDM-1) (2014), ChemMedChem, 9, 2445-2448.
[Dubee 2015] Dubee, V.; Bernut, A.; Cortes, M.; Lesne, T.; Dorchene, D.; Lefebvre, A.L.; Hugonnet, J.E.; Gutmann, L.; Mainardi, J.L.; Herrmann, J.L.; Gaillard, J.L.; Kremer, L.; Arthur, M. beta-Lactamase inhibition by avibactam in Mycobacterium abscessus (2015), J. Antimicrob. Chemother., 70, 1051-1058.
[Makena 2015] Makena, A.; Brem, J.; Pfeffer, I.; Geffen, R.E.; Wilkins, S.E.; Tarhonskaya, H.; Flashman, E.; Phee, L.M.; Wareham, D.W.; Schofield, C.J. Biochemical characterization of New Delhi metallo-beta-lactamase variants reveals differences in protein stability (2015), J. Antimicrob. Chemother., 70, 463-469.
[Kristiansen 2015] Kristiansen, A.; Grgic, M.; Altermark, B.; Leiros, I. Properties and distribution of a metallo-beta-lactamase (ALI-1) from the fish pathogen Aliivibrio salmonicida LFI1238 (2015), J. Antimicrob. Chemother., 70, 766-772.
[Cha 2016] Cha, S.S.; An, Y.J. Crystal structure of EstSRT1, a family VIII carboxylesterase displaying hydrolytic activity toward oxyimino cephalosporins (2016), Biochem. Biophys. Res. Commun., 478, 818-824 .
[Kusada 2017] Kusada, H.; Tamaki, H.; Kamagata, Y.; Hanada, S.; Kimura, N. A novel quorum-quenching N-acylhomoserine lactone acylase from Acidovorax sp. strain MR-S7 mediates antibiotic resistance (2017), Appl. Environ. Microbiol., 83, e00080-17 .
[Rezai 2015] Rezai, M.S.; Salehifar, E.; Rafiei, A.; Langaee, T.; Rafati, M.; Shafahi, K.; Eslami, G. Characterization of multidrug resistant extended-spectrum beta-lactamase-producing Escherichia coli among uropathogens of pediatrics in north of Iran (2015), BioMed Res. Int., 2015, 309478 .
[White 2019] White, D.S.; Choy, C.J.; Moural, T.W.; Martin, S.E.; Wang, J.; Gargaro, S.; Kang, C.; Berkman, C.E. Bis(benzoyl) phosphate inactivators of beta-lactamase C from Mtb (2019), Bioorg. Med. Chem. Lett., 29, 2116-2118 .
[Kumar 2018] Kumar, G.; Biswal, S.; Nathan, S.; Ghosh, A.S. Glutamate residues at positions 162 and 164 influence the beta-lactamase activity of SHV-14 obtained from Klebsiella pneumoniae (2018), FEMS Microbiol. Lett., 365, fnx259 .
[Kumar 2019] Kumar, G.; Issa, B.; Biswal, S.; Jain, D.; Bhattacharjee, A.; Ghosh, A.S. Glutamic acid at position 152 and serine at position 191 are the key residues required for the metallo-beta-lactamase activity of NDM-7 (2019), Int. J. Antimicrob. Agents, 55, 105824 .
[Gangadharappa 2019] Gangadharappa, B.S.; Sharath, R.; Revanasiddappa, P.D.; Chandramohan, V.; Balasubramaniam, M.; Vardhineni, T.P. Structural insights of metallo-beta-lactamase revealed an effective way of inhibition of enzyme by natural inhibitors (2019), J. Biomol. Struct. Dyn., 38, 3757-3771 .
[Avci 2016] Avci, F.G.; Altinisik, F.E.; Vardar Ulu, D.; Ozkirimli Olmez, E.; Sariyar Akbulut, B. An evolutionarily conserved allosteric site modulates beta-lactamase activity (2016), J. Enzyme Inhib. Med. Chem., 31, 33-40 .
[Li 2015] Li, S.; Zhu, Z.C.; Wang, L.; Zhou, Y.F.; Tang, Y.J.; Miao, Z.M. Prevalence and characterization of extended-spectrum beta-lactamase-producing Enterobacteriaceae in spring waters (2015), Lett. Appl. Microbiol., 61, 544-548 .
[Banerjee 2019] Banerjee, A.; Bardhan, R.; Chowdhury, M.; Joardar, S.N.; Isore, D.P.; Batabyal, K.; Dey, S.; Sar, T.K.; Bandyopadhyay, S.; Dutta, T.K.; Samanta, I. Characterization of beta-lactamase and biofilm producing Enterobacteriaceae isolated from organized and backyard farm ducks (2019), Lett. Appl. Microbiol., 69, 110-115 .
[Wei 2015] Wei, D.D.; Wan, L.G.; Yu, Y.; Xu, Q.F.; Deng, Q.; Cao, X.W.; Liu, Y. Characterization of extended-spectrum beta-lactamase, carbapenemase, and plasmid quinolone determinants in Klebsiella pneumoniae isolates carrying distinct types of 16S rRNA methylase genes, and their association with mobile genetic elements (2015), Microb. Drug Resist., 21, 186-193 .
[Porres-Osante 2015] Porres-Osante, N.; Saenz, Y.; Somalo, S.; Torres, C. Characterization of beta-lactamases in faecal Enterobacteriaceae recovered from healthy humans in Spain focusing on AmpC polymorphisms (2015), Microb. Ecol., 70, 132-140 .
[Lee 2016] Lee, D.; Das, S.; Dawson, N.L.; Dobrijevic, D.; Ward, J.; Orengo, C. Novel computational protocols for functionally classifying and characterising serine beta-lactamases (2016), PLoS Comput. Biol., 12, e1004926 .
[Bansal 2017] Bansal, A.; Kar, D.; Pandey, S.D.; Matcha, A.; Kumar, N.G.; Nathan, S.; Ghosh, A.S. A tyrosine residue along with a glutamic acid of the omega-like loop governs the beta-lactamase activity of MSMEG_4455 in Mycobacterium smegmatis (2017), Protein J., 36, 220-227 .